RPL39P10 (Homo sapiens): relations recorded in Comparative Toxicogenomics Database

RPL39P10 is affected by temozolomide [PMID 31758290].